MNXR170912: reaction in the MetaNetX namespace

Reaction: (6S)-NADPHX = NADPH + H2O
Mass and charge balanced.
Compounds:
- (6S)-NADPHX (MNXM2897; chebi:64076), C21H28N7O18P3, charge -4, SMILES NC(=O)C1=CN([C@@H]2O[C@H](COP(=O)([O-])OP(=O)([O-])OC[C@H]3O[C@@H](N4C=NC5=C4N=CN=C5N)[C@H](OP(=O)([O-])[O-])[C@@H]3O)[C@@H](O)[C@H]2O)[C@@H](O)CC1
- NADPH (MNXM738702; chebi:57783), C21H26N7O17P3, charge -4, SMILES NC(=O)C1=CN([C@@H]2O[C@H](COP(=O)([O-])OP(=O)([O-])OC[C@H]3O[C@@H](N4C=NC5=C4N=CN=C5N)[C@H](OP(=O)([O-])[O-])[C@@H]3O)[C@@H](O)[C@H]2O)C=CC1
- H2O (WATER; mnx:WATER), H2O, charge 0, SMILES [H]O[H]

The same reaction in each source database:
- MetaCyc RXN-20457: NADPH + H2O => (S)-NADPHX
- Rhea 57372: NADPH + H2O = (6S)-NADPHX
